MTERFD1: innate immunity interactions
Curated in InnateDB. Organism: Homo sapiens.

- ZC3H3 interacts with MTERFD1 (physical association). anti bait coimmunoprecipitation, epithelial cell, embryonic kidney cell line, PMID 26186194